MNXR166943: reaction in the MetaNetX namespace

Reaction: H(+) (MNXM1) + ergosta-5,7-dien-3betabeta-ol (MNXM35558) + O2 (MNXM735438) + NADPH (MNXM738702) = NADP(+) (MNXM5) + ergosterol (MNXM741449) + 2 H2O (WATER)
Mass and charge balanced.

The same reaction in each source database:
- Rhea 34015: ergosta-5,7-dien-3betabeta-ol + NADPH + O2 + H(+) = ergosterol + NADP(+) + 2 H2O
